Pathway figure: Central metabolic energy pathway in C
Paper: Towards improved butanol production through targeted genetic modification of Clostridium pasteurianum. Katrin M. Schwarz, et al. Metab Eng. 2017 Mar;40:124-137. PMC5367854, F1

Caption: Central metabolic energy pathway in C. pasteurianum from glucose and glycerol. Figure based on and . The knocked out genes (hydA, dhaBCE) and the NADH/NAD+ utilising pathways putatively influenced by Rex are highlighted. Other enzymes involved in the central energy pathway are numbered as follows: 1, glycerol dehydratase; 2, 1,3-propanediol oxydoreductase. 3, glycerol-3-phosphate dehydrogenase; 4, dihydroxyacetone kinase; 5, triose-phosphate isomerase; 6, phosphofructokinase; 7, phosphoglucose isomerase; 8, hexokinase; 9, glyceraldehyde-3-phosphate dehydrogenase; 10, pyruvate kinase; 11, lactate dehydrogenase; 12, pyruvate-ferredoxin oxidoreductase; 13, ferredoxin-NADP reductase; 14, NADPH-ferredoxin oxidoreductase; 15, ferredoxin hydrogenase; 16, phosphate acetyltransferase; 17, acetate kinase; 18, acetaldehyde dehydrogenase; 19, ethanol dehydrogenase; 20, thiolase; 21, acetoacetyl-CoA: acetate:CoA transferase; 22, acetoacetyl-CoA: butyrate:CoA transferase; 23, acetoacetate decarboxylase; 24, β -hydroxybutyryl-CoA dehydrogenase; 25, crotonase; 26, butyryl-CoA dehydrogenase; 27, phosphotransbutyrylase; 28, butyrate kinase; 29, butaraldehyde dehydrogenase; 30, butanol dehydrogenase.
